Pathway figure: The sinapate ester biosynthetic pathway in Arabidopsis
Paper: Genetic engineering of Arabidopsis to overproduce disinapoyl esters, potential lignin modification molecules. Shinyoung Lee, et al. Biotechnol Biofuels. 2017;10:40. PMC5316160, F1

Caption: The sinapate ester biosynthetic pathway in Arabidopsis. CAD cinnamyl alcohol dehydrogenase, HCALDH hydroxycinnamaldehyde dehydrogenase, SGT sinapic acid: UDPG glucosyltransferase, SST sinapoylglucose:sinapoylglucose sinapoyltransferase, SAT sinapoylglucose:anthocyanin sinapoyltransferase, SMT sinapoylglucose:malate sinapoyltransferase
